Organism: Escherichia coli str. K-12 substr. MG1655
Source: Abasy Atlas
Method: natural decomposition of the regulatory network into locally independent modules

Genes:
- pyrR
- yhjX: inner membrane protein - predicted transporter

Regulatory module: Module M37: ion transmembrane transport
Enriched processes: ion transmembrane transport (GO:0034220, q = 1.9e-02)
